MNXR182112: phosphatidylserine decarboxylase

Reaction: CO2 (MNXM13) + 1-tetracosanoyl-2-(9Z,12Z,15Z-octadecatrienoyl)-sn-glycero-3-phosphoethanolamine (MNXM32637) = H(+) (MNXM1) + 24:0-18:3-PS (MNXM32638)
Mass and charge balanced.
Compounds:
- CO2 (MNXM13; chebi:16526), CO2, charge 0, SMILES O=C=O
- 1-tetracosanoyl-2-(9Z,12Z,15Z-octadecatrienoyl)-sn-glycero-3-phosphoethanolamine (MNXM32637; slm:000036313), C47H88NO8P, charge 0, SMILES CC/C=C\C/C=C\C/C=C\CCCCCCCC(=O)O[C@H](COC(=O)CCCCCCCCCCCCCCCCCCCCCCC)COP(=O)([O-])OCC[NH3+]
- H(+) (MNXM1; mnx:PROTON), H, charge 1, SMILES [H+]
- 24:0-18:3-PS (MNXM32638; chebi:191371), C48H87NO10P, charge -1, SMILES CC/C=C\C/C=C\C/C=C\CCCCCCCC(=O)O[C@H](COC(=O)CCCCCCCCCCCCCCCCCCCCCCC)COP(=O)([O-])OC[C@H]([NH3+])C(=O)[O-]
EC numbers: 4.1.1.65 (phosphatidylserine decarboxylase)

The same reaction in each source database:
- ModelSEED rxn36978 (phosphatidylserine decarboxylase; PHOSPHASERDECARB-RXN.c.metaexp.CPD-8393_CPD-8410; PS decarboxylase; phosphatidyl-L-serine carboxy-lyase; phosphatidyl-L-serine carboxy-lyase (phosphatidylethanolamine-forming)): H+ + 1-24:0-2-18:3-phosphatidylserine = CO2 + 1-24:0-2-18:3-phosphatidylethanolamine
- ModelSEED rxn37001 (phosphatidylserine decarboxylase; PHOSPHASERDECARB-RXN.m.metaexp.CPD-8393_CPD-8410; PS decarboxylase; phosphatidyl-L-serine carboxy-lyase; phosphatidyl-L-serine carboxy-lyase (phosphatidylethanolamine-forming)): H+ + 1-24:0-2-18:3-phosphatidylserine = CO2 + 1-24:0-2-18:3-phosphatidylethanolamine
